6-isopropoxy-9-oxoxanthene-2-carboxylic acid
Mus musculus, Comparative Toxicogenomics Database, MeSH C053876

6-isopropoxy-9-oxoxanthene-2-carboxylic acid results in decreased activity of protein:
- Ptger2 (PMID 30503586)

Interactions in context:
- 6-isopropoxy-9-oxoxanthene-2-carboxylic acid inhibits the reaction [7,8-Dihydro-7,8-dihydroxybenzo(a)pyrene 9,10-oxide results in increased cleavage of CASP3 protein] (PMID 32115946)
- 6-isopropoxy-9-oxoxanthene-2-carboxylic acid inhibits the reaction [alternariol results in increased expression of CCND1 protein] (PMID 30503586)
- 6-isopropoxy-9-oxoxanthene-2-carboxylic acid inhibits the reaction [alternariol results in increased expression of CREB1 protein modified form] (PMID 30503586)
- 6-isopropoxy-9-oxoxanthene-2-carboxylic acid inhibits the reaction [Particulate Matter results in decreased expression of FLG protein] (PMID 31884678)
- [L-335677 co-treated with 6-isopropoxy-9-oxoxanthene-2-carboxylic acid co-treated with L-826266 co-treated with L-161982] affects the reaction [prostaglandin E2 glyceryl ester affects the activity of NFKB1 protein] (PMID 18297109)
- [L-335677 co-treated with 6-isopropoxy-9-oxoxanthene-2-carboxylic acid co-treated with L-826266 co-treated with L-161982] inhibits the reaction [Dinoprostone affects the activity of NFKB1 protein] (PMID 18297109)
- [6-isopropoxy-9-oxoxanthene-2-carboxylic acid binds to and results in decreased activity of PTGER2 protein] inhibits the reaction [Misoprostol results in increased susceptibility to Formaldehyde] (PMID 16360148)
- [6-isopropoxy-9-oxoxanthene-2-carboxylic acid binds to and results in decreased activity of PTGER2 protein] which results in decreased susceptibility to Formaldehyde (PMID 16360148)
- 6-isopropoxy-9-oxoxanthene-2-carboxylic acid inhibits the reaction [alternariol results in increased expression of PTGER2 protein] (PMID 30503586)
- 6-isopropoxy-9-oxoxanthene-2-carboxylic acid inhibits the reaction [alternariol results in increased expression of PTGS2 protein] (PMID 30503586)

Effects on cell and tissue processes:
- 6-isopropoxy-9-oxoxanthene-2-carboxylic acid inhibits the reaction [7,8-Dihydro-7,8-dihydroxybenzo(a)pyrene 9,10-oxide results in increased neuron apoptotic process], in Cerebral Cortex, Neurons, Cells, Cultured (PMID 32115946)
- 6-isopropoxy-9-oxoxanthene-2-carboxylic acid inhibits the reaction [Benzo(a)pyrene results in increased neuron apoptotic process], in Cerebral Cortex, Neurons (PMID 32115946)
- 6-isopropoxy-9-oxoxanthene-2-carboxylic acid inhibits the reaction [alternariol results in increased positive regulation of cell population proliferation], in Keratinocytes, Cells, Cultured (PMID 30503586)
